A KEGG ortholog group

Pathways:
ABC transporters (map02010)

Diseases:
Pseudoxanthoma elasticum (H00560)
Generalized arterial calcification of infancy (H01002)

Functional classification:
KEGG Orthology (KO) > Brite Hierarchies > Protein families: signaling and cellular processes > Transporters
Transporters > ABC transporters, eukaryotic type > ABCC (CFTR/MRP) subfamily > ABCC1, 2, 3, 4, 5, 6, 10, 11, 12, 13 subgroups

This ortholog is ATP-binding cassette, subfamily C (CFTR/MRP), member 6.
KEGG ortholog K05669
Symbol: ABCC6

Genes in model organisms:
Homo sapiens (human): ABCC6
Mus musculus (house mouse): Abcc6
Rattus norvegicus (rat): Abcc6

Cross-references:
TC: 3.A.1.208.1 3.A.1.208.10

References:
Belinsky MG and Kruh GD. MOAT-E (ARA) is a full-length MRP/cMOAT subfamily transporter expressed in kidney and liver. Br J Cancer 80:1342-9 (1999) doi:10.1038/sj.bjc.6690527
Belinsky MG et al. Characterization of the drug resistance and transport properties of multidrug resistance protein 6 (MRP6, ABCC6). Cancer Res 62:6172-7 (2002)
